Reaction: octadecanoyl-CoA (MNXM1104352) + FAD (MNXM1364149) = (2E)-octadecenoyl-CoA (MNXM1104783) + FADH2 (MNXM1105762) + 2 H(+) (MNXM1)
Mass and charge balanced.
Compounds:
- octadecanoyl-CoA (MNXM1104352; chebi:57394), C39H66N7O17P3S, charge -4, SMILES CCCCCCCCCCCCCCCCCC(=O)SCCNC(=O)CCNC(=O)[C@H](O)C(C)(C)COP(=O)([O-])OP(=O)([O-])OC[C@H]1O[C@@H](N2C=NC3=C2N=CN=C3N)[C@H](O)[C@@H]1OP(=O)([O-])[O-]
- FAD (MNXM1364149; chebi:57692), C27H33N9O15P2, charge 0, SMILES CC1=CC2=C(C=C1C)N(C[C@H](O)[C@H](O)[C@H](O)COP(=O)(O)OP(=O)(O)OC[C@H]1O[C@@H](N3C=NC4=C3N=CN=C4N)[C@H](O)[C@@H]1O)C1=NC(=O)NC(=O)C1=N2
- (2E)-octadecenoyl-CoA (MNXM1104783; chebi:71412), C39H64N7O17P3S, charge -4, SMILES CCCCCCCCCCCCCCC/C=C/C(=O)SCCNC(=O)CCNC(=O)[C@H](O)C(C)(C)COP(=O)([O-])OP(=O)([O-])OC[C@H]1O[C@@H](N2C=NC3=C2N=CN=C3N)[C@H](O)[C@@H]1OP(=O)([O-])[O-]
- FADH2 (MNXM1105762; chebi:58307), C27H33N9O15P2, charge -2, SMILES CC1=CC2=C(C=C1C)N(C[C@H](O)[C@H](O)[C@H](O)COP(=O)([O-])OP(=O)([O-])OC[C@H]1O[C@@H](N3C=NC4=C3N=CN=C4N)[C@H](O)[C@@H]1O)C1=C(N2)C(=O)NC(=O)N1
- H(+) (MNXM1; mnx:PROTON), H, charge 1, SMILES [H+]

The same reaction in each source database:
- BiGG: Flavin adenine dinucleotide reduced + Trans-Octadec-2-enoyl-CoA = Flavin adenine dinucleotide oxidized + Stearoyl-CoA (n-C18:0CoA)
- BiGG: Flavin adenine dinucleotide reduced + Trans-Octadec-2-enoyl-CoA = Flavin adenine dinucleotide oxidized + Octadecanoyl-coa
- BiGG: Trans-Octadec-2-enoyl-CoA + Flavin adenine dinucleotide reduced = Flavin adenine dinucleotide oxidized + Octadecanoyl-coa
- Rhea: octadecanoyl-CoA + FAD + H(+) = (2E)-octadecenoyl-CoA + FADH2
- SABIO-RK: FAD + Stearoyl-CoA = FADH2 + trans-2-Octadecenoyl-CoA
- ModelSEED: FAD + strcoa = FADH2 + (2E)-Octadecenoyl-CoA
- VMH: Flavin adenine dinucleotide oxidized + Stearoyl-CoA (n-C18:0CoA) => Flavin adenine dinucleotide reduced + trans-Octadec-2-enoyl-CoA

Names: Acyl-CoA dehydrogenase (octadecanoyl-CoA); Acyl-CoA dehydrogenase (18:0); Acyl-CoA oxidase (18:0); Medium-Chain Acyl Coenzyme A Dehydrogenase; acyl-CoA dehydrogenase (octadecanoyl-CoA); ACOAD8f; acyl-coa dehydrogenase (c18:0); long-chain-acyl-CoA dehydrogenase
EC numbers: 1.3.8.8 (long-chain-acyl-CoA dehydrogenase); 1.3.99.3 (Transferred entry: 1.3.8.7, 1.3.8.8 and 1.3.8.9)
Source identifiers: BiGG ACOAD8f, BiGG ACOADH180_m, BiGG ACOAOX180_x, BiGG HMR_3115, Rhea 40843, SABIO-RK 11499, ModelSEED rxn08053, VMH HMR_3115
MetaNetX MNXR152825
